L-Aminoacyl-L-amino acid (cpd14837) in ModelSEED biochemistry

formula C4H6N2O3R2, charge 0, mass 0.0; SMILES *[C@H]([NH3+])C(=O)N[C@@H](*)C(=O)[O-]

Synonyms: an L-aminoacyl-L-amino acid

KEGG C16116; ChEBI 77460

Formed in:
- ATP + 2 L-Amino acid <=> ADP + Phosphate + H+ + L-Aminoacyl-L-amino acid (rxn07457, EC 6.3.2.28)
- ATP + L-Amino acid <=> ADP + Phosphate + L-Aminoacyl-L-amino acid (rxn11508, EC 6.3.2.28)
Consumed in:
- H2O + L-Aminoacyl-L-amino acid <=> 2 L-Amino acid (rxn52722)